SNORA84 (Homo sapiens): relations recorded in Comparative Toxicogenomics Database

SNORA84 is affected by CH-223191 [PMID 29704546]; DDT [PMID 25014179]; Lactic Acid [PMID 30851411]; cisplatin [PMID 27392435]; doxorubicin [PMID 29803840]; leflunomide [PMID 28988120]; versicolorin A [PMID 32106047].